bacillibactin biosynthesis

13 reactions in ModelSEED biochemistry, ordered through shared intermediates.

1. RXN-9376.c (rxn25528): PPi + glycyl-AMP => ATP + Glycine + H+
2. RXN-9377.c (rxn25529): ATP + H+ + L-Threonine <=> PPi + L-threonyl-AMP
3. unnamed reaction (rxn41975): ACP + L-threonyl-AMP <=> AMP + H+
4. unnamed reaction (rxn42555): ACP + glycyl-AMP <=> AMP
5. unnamed reaction (rxn45134): (nothing) => Chorismate. EC 5.4.4.2
6. chorismate hydroxymutase (rxn01258): Chorismate <=> Isochorismate. EC 5.4.4.2, 5.4.99.6; dG'0 0.2 +/- 0.1 kcal/mol (openTECR)
7. Isochorismate pyruvate-hydrolase (rxn02177): H2O + Isochorismate => Pyruvate + 2,3-Dihydroxy-2,3-dihydrobenzoate. EC 3.3.2.1; dG'0 -10.5 +/- 0.7 kcal/mol (eQuilibrator)
8. 2,3-dihydro-2,3-dihydroxybenzoate:NAD+ oxidoreductase (rxn01094): NAD + 2,3-Dihydroxy-2,3-dihydrobenzoate => NADH + H+ + 2,3-Dihydroxybenzoate. EC 1.3.1.28
9. ATP:2,3-dihydroxybenzoate adenylyltransferase (rxn01093): ATP + H+ + 2,3-Dihydroxybenzoate <=> PPi + (2,3-Dihydroxybenzoyl)adenylate. EC 2.7.7.58
10. unnamed reaction (rxn45500): (2,3-Dihydroxybenzoyl)adenylate + ACP <=> AMP + 2 H+ + 2,3-dihydroxybenzoate-VibB
11. unnamed reaction (rxn42579): 2,3-dihydroxybenzoate-VibB + Glycyl-DhbF <=> ACP + DHB-glycyl-DhbF
12. unnamed reaction (rxn48248): DHB-glycyl-DhbF + Threonyl-DhbF <=> H+ + ACP + DHB-glycyl-arginyl-DhbF
13. unnamed reaction (rxn46115): 3 DHB-glycyl-arginyl-DhbF <=> Corynebactin + 3 ACP

Classes: Siderophore Biosynthesis; Secondary Metabolite Biosynthesis

Contains: 2,3-dihydroxybenzoate biosynthesis